Reaction: Phosphatidylethanolamine(18:1(9Z)/16:1(9Z)) + CoA = (9Z)-hexadecenoyl-CoA + 1-Oleoylglycerophosphoethanolamine (Delta 9)
Not balanced or not checked.

The same reaction in each source database:
- BiGG: Coenzyme A + Phosphatidylethanolamine(18:1(9Z)/16:1(9Z)) = Hexadecenoyl-CoA (n-C16:1CoA) + 1-Acyl-sn-glycero-3-phosphoethanolamine (n-C18:1)

Names: 2-lysophosphatidylethanolamine O-acyl transferase (18:1(9Z)/16:1(9Z))

Source identifiers: BiGG LPEAT_OLE_HDE_sn2_c
MetaNetX MNXR159409
